Source: MetaCyc pathway diagram

Processes:
1. CTP + phosphocholine + H+ => CDP-choline + diphosphate
   catalysed by: CCT A; cholinephosphate cytidylyltransferase (needs or is activated by (indol-3-yl)acetate); CTP:phosphocholine cytidylyltransferase/choline kinase; LicC (needs or is activated by Mg2+) (inhibited by Ca2+); cholinephosphate cytidylyltransferase; choline-phosphate cytidylyltransferase
2. CDP-choline + a 1,2-diacyl-sn-glycerol <=> H+ + CMP + a phosphatidylcholine
   catalysed by: aminoalcoholphosphotransferase (inhibited by CMP, Ca2+); CDP-choline:1,2-diacylglycerol cholinephosphotransferase (inhibited by CDP-ethanolamine, CDP-choline); cholinephosphotransferase 1 (needs or is activated by a phospholipid, Mg2+) (inhibited by octyl β-D-glucopyranoside, decylglucoside, CMP); aminoalcoholphosphotransferase (inhibited by Ca2+, CMP); CDP-choline:1,2-diacylglycerol cholinephosphotransferase; hCEPT1 [endoplasmic reticulum membrane]; TDE_0021
3. a phosphatidylcholine + H2O => a 1,2-diacyl-sn-glycerol 3-phosphate + H+ + choline
   catalysed by: phospholipase D; PLD; PLD (needs or is activated by a 1-phosphatidyl-1D-myo-inositol 4,5-bisphosphate); PLD (needs or is activated by Ca2+ [membrane], a 1-phosphatidyl-1D-myo-inositol 4,5-bisphosphate [membrane], oleate [membrane]); hPLD1 [membrane]; phospholipase D (needs or is activated by a 1-phosphatidyl-1D-myo-inositol 4,5-bisphosphate, Ca2+, an L-1-phosphatidylethanolamine) (inhibited by a neomycin); PLD (needs or is activated by an L-1-phosphatidylethanolamine, Ca2+, a 1-phosphatidyl-1D-myo-inositol 4,5-bisphosphate) (inhibited by a neomycin)

This is the pathway choline biosynthesis III

Identifier: PWY-3561
